MNXR171624: reaction in the MetaNetX namespace

Reaction: acetyl-CoA (MNXM1104266) + myricetin 3-O-[beta-D-glucosyl-(1->2)-alpha-L-rhamnoside] (MNXM747712) = CoA (MNXM727276) + myricetin 3-O-[(6-O-acetyl-beta-D-glucosyl)-(1->2)-alpha-L-rhamnoside] (MNXM747719)
Mass and charge balanced.
Compounds:
- acetyl-CoA (MNXM1104266; chebi:57288), C23H34N7O17P3S, charge -4, SMILES CC(=O)SCCNC(=O)CCNC(=O)[C@H](O)C(C)(C)COP(=O)([O-])OP(=O)([O-])OC[C@H]1O[C@@H](N2C=NC3=C2N=CN=C3N)[C@H](O)[C@@H]1OP(=O)([O-])[O-]
- myricetin 3-O-[beta-D-glucosyl-(1->2)-alpha-L-rhamnoside] (MNXM747712; chebi:144429), C27H29O17, charge -1, SMILES C[C@@H]1O[C@@H](OC2=C(C3=CC(O)=C(O)C(O)=C3)OC3=C(C2=O)C(O)=CC([O-])=C3)[C@H](O[C@@H]2O[C@H](CO)[C@@H](O)[C@H](O)[C@H]2O)[C@H](O)[C@H]1O
- CoA (MNXM727276; chebi:57287), C21H32N7O16P3S, charge -4, SMILES CC(C)(COP(=O)([O-])OP(=O)([O-])OC[C@H]1O[C@@H](N2C=NC3=C2N=CN=C3N)[C@H](O)[C@@H]1OP(=O)([O-])[O-])[C@@H](O)C(=O)NCCC(=O)NCCS
- myricetin 3-O-[(6-O-acetyl-beta-D-glucosyl)-(1->2)-alpha-L-rhamnoside] (MNXM747719; chebi:144447), C29H31O18, charge -1, SMILES CC(=O)OC[C@H]1O[C@@H](O[C@H]2[C@H](OC3=C(C4=CC(O)=C(O)C(O)=C4)OC4=C(C3=O)C(O)=CC([O-])=C4)O[C@@H](C)[C@H](O)[C@H]2O)[C@H](O)[C@@H](O)[C@@H]1O

The same reaction in each source database:
- Rhea 61200: myricetin 3-O-[beta-D-glucosyl-(1->2)-alpha-L-rhamnoside] + acetyl-CoA = myricetin 3-O-[(6-O-acetyl-beta-D-glucosyl)-(1->2)-alpha-L-rhamnoside] + CoA
